triflusal
Ovis aries, Comparative Toxicogenomics Database, MeSH C016167

Triflusal results in decreased activity of protein:
- PTGS2 (PMID 10101034)
